MNXR205755: reaction in the MetaNetX namespace

Reaction: UDP-N-acetyl-alpha-D-glucosamine + Lysosomal-Enzyme-D-Mannose = UMP + Lysosomal-Enzyme-N-Acetyl-D-Glucosaminyl-Phospho-D-Mannose
Not balanced or not checked.

The same reaction in each source database:
- VMH HMR_9547: UDP-N-acetyl-alpha-D-glucosamine(2-) + Lysosomal-Enzyme-D-Mannose => UMP + Lysosomal-Enzyme-N-Acetyl-D-Glucosaminyl-Phospho-D-Mannose
